A KEGG ortholog group

Pathways:
- Nucleotide excision repair (map03420)
- Fanconi anemia pathway (map03460)

Diseases:
- Cockayne syndrome (H00076)
- Fanconi anemia (H00238)
- Disorders of nucleotide excision repair (H00403)
- Xeroderma pigmentosum (H01428)

Functional classification:
- KEGG Orthology (KO) > Brite Hierarchies > Protein families: genetic information processing > DNA replication proteins
- KEGG Orthology (KO) > Brite Hierarchies > Protein families: genetic information processing > DNA repair and recombination proteins
- DNA replication proteins > Eukaryotic type > DNA Replication Termination Factors > Other termination factors
- DNA repair and recombination proteins > Eukaryotic type > SSBR (single strand breaks repair) > NER (nucleotide excision repair) > Other NER factors

Name of this ortholog: DNA excision repair protein ERCC-4
KEGG ortholog K10848
Symbol: ERCC4, XPF
EC: 3.1.-.-

Genes in model organisms:
- Homo sapiens (human): ERCC4
- Mus musculus (house mouse): Ercc4
- Drosophila melanogaster (fruit fly): mei-9
- Caenorhabditis elegans (nematode): xpf-1
- Saccharomyces cerevisiae (budding yeast): RAD1
- Arabidopsis thaliana (thale cress): UVH1
- Rattus norvegicus (rat): Ercc4l1, Ercc4
- Danio rerio (zebrafish): ercc4
- Schizosaccharomyces pombe (fission yeast): rad16
- Oryza sativa japonica (Japanese rice): 4331279

References:
- Niedernhofer LJ et al. The structure-specific endonuclease Ercc1-Xpf is required to resolve DNA interstrand cross-link-induced double-strand breaks. Mol Cell Biol 24:5776-87 (2004) doi:10.1128/MCB.24.13.5776-5787.2004
- Tomkinson AE et al. Yeast DNA repair and recombination proteins Rad1 and Rad10 constitute a single-stranded-DNA endonuclease. Nature 362:860-2 (1993) PMID:8479526
